ADGRL1 (Homo sapiens): relations recorded in Comparative Toxicogenomics Database
This database curates links between chemicals and genes. Its gene-to-gene pairs are inferred by rule, often only because both genes are linked to the same chemical, so the cited papers may not show a direct effect.

ADGRL1 has its expression controlled by NOG [PMID 27188386].
ADGRL1 has its state changed by ABCB1 [PMID 25728017, 28903495]; ALAD [PMID 16341691, 19515364, 20510440, 28903495, 30025905, 30081045]; ALDH2 [PMID 28212632, 28903495]; BACH1 [PMID 28903495, 36096218]; GCLM [PMID 25728017, 28903495]; GSTT1 [PMID 25728017, 28903495]; HECTD4 [PMID 28212632, 28903495]; MT2A [PMID 22005883, 28903495]; MYL2 [PMID 28212632, 28903495]; SLC11A2 [PMID 25483413, 28903495]; SLC4A7 [PMID 17687451, 28903495]; STIM1 [PMID 24953315, 28903495]; TRPC1 [PMID 24953315, 28903495]; VDR [PMID 19515364, 20692022, 23433214, 28903495].
ADGRL1 is affected by 17beta-estradiol [PMID 19167446, 23019147, 31614463]; 2-methylcholine [PMID 21179406]; Arsenic [PMID 32525701]; Copper [PMID 20971185]; FR900359 [PMID 37730182]; N(alpha)-methyl-L-tryptophan [PMID 31054353]; all-trans-retinoic acid [PMID 21934132]; benzo[a]pyrene [PMID 27901495]; cisplatin [PMID 27392435]; dicrotophos [PMID 28302478]; dorsomorphin [PMID 27188386]; entinostat [PMID 27188386]; lead(0) [PMID 28903495]; methylarsonous acid [PMID 22108045]; paracetamol [PMID 22230336]; phenylmercury acetate [PMID 26272509, 27188386]; sodium arsenite [PMID 25879800]; sulforaphane [PMID 31838189]; temozolomide [PMID 31758290]; valproic acid [PMID 19101580, 23179753, 23665938, 24935251, 27188386, 29154799]; zoledronic acid [PMID 20977926].